decanoyl-[ACP] + 4 malonyl-CoA + AH2 + S-adenosyl-L-methionine + 3 H(+) = 2,4-dihydroxy-3-methyl-6-(2-oxoundecyl)benzaldehyde + holo-[ACP] + A + S-adenosyl-L-homocysteine + 4 CO2 + 4 CoA + H2O
Rhea reaction RHEA:64528

Left side:
- decanoyl-[ACP]: GENERIC:9640; reactive part O-(S-decanoylpantetheine-4'-phosphoryl)-L-serine residue (CHEBI:78468)
- AH2 [hydrogen donor]: CHEBI:17499; formula H2R, charge 0; SMILES [H]*[H]
- S-adenosyl-L-methionine [S-adenosyl-L-methionine zwitterion]: CHEBI:59789; formula C15H23N6O5S, charge 1; SMILES C[S+](CC[C@H]([NH3+])C(=O)[O-])C[C@H]1O[C@@H](n2cnc3c(N)ncnc32)[C@H](O)[C@@H]1O
- 4 x malonyl-CoA [malonyl-CoA(5−)]: CHEBI:57384; formula C24H33N7O19P3S, charge -5; SMILES CC(C)(COP(=O)([O-])OP(=O)([O-])OC[C@H]1O[C@@H](n2cnc3c(N)ncnc32)[C@H](O)[C@@H]1OP(=O)([O-])[O-])[C@@H](O)C(=O)NCCC(=O)NCCSC(=O)CC(=O)[O-]
- 3 x H(+) [hydron]: CHEBI:15378; formula H, charge 1; SMILES [H+]
Right side:
- 2,4-dihydroxy-3-methyl-6-(2-oxoundecyl)benzaldehyde: CHEBI:155864; formula C19H28O4, charge 0; SMILES CCCCCCCCCC(=O)Cc1cc(O)c(C)c(O)c1C=O
- holo-[ACP]: GENERIC:9685; reactive part O-(pantetheine-4'-phosphoryl)-L-serine residue (CHEBI:64479)
- A [hydrogen acceptor]: CHEBI:13193; formula R, charge 0; SMILES *
- S-adenosyl-L-homocysteine [S-adenosyl-L-homocysteine zwitterion]: CHEBI:57856; formula C14H20N6O5S, charge 0; SMILES Nc1ncnc2c1ncn2[C@@H]1O[C@H](CSCC[C@H]([NH3+])C(=O)[O-])[C@@H](O)[C@H]1O
- H2O [water]: CHEBI:15377; formula H2O, charge 0; SMILES O
- 4 x CO2 [carbon dioxide]: CHEBI:16526; formula CO2, charge 0; SMILES O=C=O
- 4 x CoA [coenzyme A(4−)]: CHEBI:57287; formula C21H32N7O16P3S, charge -4; SMILES CC(C)(COP(=O)([O-])OP(=O)([O-])OC[C@H]1O[C@@H](n2cnc3c(N)ncnc32)[C@H](O)[C@@H]1OP(=O)([O-])[O-])[C@@H](O)C(=O)NCCC(=O)NCCS
Reaction SMILES (left to right): *N[C@@H](COP(=O)([O-])OCC(C)(C)[C@@H](O)C(=O)NCCC(=O)NCCSC(=O)CCCCCCCCC)C(*)=O.CC(C)(COP(=O)([O-])OP(=O)([O-])OC[C@H]1O[C@@H](N2C=NC3=C2N=CN=C3N)[C@H](O)[C@@H]1OP(=O)([O-])[O-])[C@@H](O)C(=O)NCCC(=O)NCCSC(=O)CC(=O)[O-].CC(C)(COP(=O)([O-])OP(=O)([O-])OC[C@H]1O[C@@H](N2C=NC3=C2N=CN=C3N)[C@H](O)[C@@H]1OP(=O)([O-])[O-])[C@@H](O)C(=O)NCCC(=O)NCCSC(=O)CC(=O)[O-].CC(C)(COP(=O)([O-])OP(=O)([O-])OC[C@H]1O[C@@H](N2C=NC3=C2N=CN=C3N)[C@H](O)[C@@H]1OP(=O)([O-])[O-])[C@@H](O)C(=O)NCCC(=O)NCCSC(=O)CC(=O)[O-].CC(C)(COP(=O)([O-])OP(=O)([O-])OC[C@H]1O[C@@H](N2C=NC3=C2N=CN=C3N)[C@H](O)[C@@H]1OP(=O)([O-])[O-])[C@@H](O)C(=O)NCCC(=O)NCCSC(=O)CC(=O)[O-].[H]*[H].C[S+](CC[C@H]([NH3+])C(=O)[O-])C[C@H]1O[C@@H](N2C=NC3=C2N=CN=C3N)[C@H](O)[C@@H]1O.[H+].[H+].[H+]>>CCCCCCCCCC(=O)CC1=CC(O)=C(C)C(O)=C1C=O.*N[C@@H](COP(=O)([O-])OCC(C)(C)[C@@H](O)C(=O)NCCC(=O)NCCS)C(*)=O.*.NC1=NC=NC2=C1N=CN2[C@@H]1O[C@H](CSCC[C@H]([NH3+])C(=O)[O-])[C@@H](O)[C@H]1O.O=C=O.O=C=O.O=C=O.O=C=O.CC(C)(COP(=O)([O-])OP(=O)([O-])OC[C@H]1O[C@@H](N2C=NC3=C2N=CN=C3N)[C@H](O)[C@@H]1OP(=O)([O-])[O-])[C@@H](O)C(=O)NCCC(=O)NCCS.CC(C)(COP(=O)([O-])OP(=O)([O-])OC[C@H]1O[C@@H](N2C=NC3=C2N=CN=C3N)[C@H](O)[C@@H]1OP(=O)([O-])[O-])[C@@H](O)C(=O)NCCC(=O)NCCS.CC(C)(COP(=O)([O-])OP(=O)([O-])OC[C@H]1O[C@@H](N2C=NC3=C2N=CN=C3N)[C@H](O)[C@@H]1OP(=O)([O-])[O-])[C@@H](O)C(=O)NCCC(=O)NCCS.CC(C)(COP(=O)([O-])OP(=O)([O-])OC[C@H]1O[C@@H](N2C=NC3=C2N=CN=C3N)[C@H](O)[C@@H]1OP(=O)([O-])[O-])[C@@H](O)C(=O)NCCC(=O)NCCS.[H]O[H]
Status: approved, chemically balanced.

Enzymes curated in Swiss-Prot (1 proteins, 1 organisms):
- Aspergillus nidulans (strain FGSC A4 / ATCC 38163 / CBS 112.46 / NRRL 194 / M139) (Emericella nidulans): pkiA, Non-reducing polyketide synthase pkiA (Q5B7U4; physiological direction left-to-right; experimental; PMID:22510154)

Literature: PMID:22510154
